# ethanolamine utilization protein EutQ
KEGG ortholog K04030
Symbol: eutQ

[Genes in model organisms]
Escherichia coli K-12 MG1655: eutQ
